UBE2L6
Organism: Homo sapiens
Identifier: O14933
Protein name: Ubiquitin/ISG15-conjugating enzyme E2 L6

Regulation collected from pathway and interaction resources:
- RPS27A+UBA1 complex activates UBE2L6 [SIGNOR; PMID 34199813]
- RPS27A+UBA6 complex activates UBE2L6 [SIGNOR; PMID 34199813]
- UBA1+UBA52 complex activates UBE2L6 [SIGNOR; PMID 34199813]
- UBA1+UBB complex activates UBE2L6 [SIGNOR; PMID 34199813]
- UBA1+UBC complex activates UBE2L6 [SIGNOR; PMID 34199813]
- UBA52+UBA6 complex activates UBE2L6 [SIGNOR; PMID 34199813]
- UBA6+UBB complex activates UBE2L6 [SIGNOR; PMID 34199813]
- UBA6+UBC complex activates UBE2L6 [SIGNOR; PMID 34199813]
- Signalling regulators without a cited paper, each activates UBE2L6: SUMO1 [Wang]
- Binding partners, no direction known: ARIH2 [HINT, HuRI, IntAct, Lit-BM-17, SPIKE; PMID 33961781, 19549727, 25416956, 31515488, 32296183, 22037423]; DTX3 [HuRI, IntAct, SPIKE; PMID 19549727, 32296183]; ISG15 [HINT, InnateDB; PMID 37553340, 16009940]; LONRF1 [IntAct, SPIKE; PMID 19549727, 25416956, 32296183]; MID1 [HuRI, SPIKE; PMID 19549727]; PRKN [BioGRID, HINT, HPRD, SPIKE; PMID 11078524, 21694720, 16189514]; RBCK1 [HuRI, IntAct, SPIKE; PMID 19549727, 25416956, 32296183]; RNF125 [HINT, HuRI, InnateDB; PMID 17460044]; RNF144A [BioGRID, HINT, Lit-BM-17; PMID 11722579, 19549727]; RNF144B [DOMINO, HINT, HPRD, IntAct, Lit-BM-17, SPIKE; PMID 16427630, 19549727, 19690564]; RNF216 [HPRD, HuRI; PMID 15107846]; RNF40 [HPRD, SPIKE; PMID 12121982, 16189514]; SIAH2 [HPRD, SPIKE; PMID 11786535, 16713569]; SPEN [HPRD, Lit-BM-17; PMID 16583136]; TRIM25 [HPRD, SPIKE; PMID 12075357, 16189514]; TRIM8 [HuRI, IntAct, SPIKE; PMID 19549727, 32296183]; UBB [DIP, Wang; PMID 18264111]; UBC [DIP, HINT; PMID 18264111, 19928833]

Intercellular roles and location: intracellular